Causal activity model. Organism: Danio rerio.

1. DNA-binding transcription factor activity, enabled by myb [PMID 27268086]
   input: lyz [PMID 27268086]
   occurs in: chromatin [PMID 27268086]
   directly positively regulates (+) step 2 (lyz activity) [PMID 27268086]
2. activity of lyz [PMID 27268086]
   part of: cell maturation (results in maturation of neutrophil) [PMID 27268086]
3. DNA-binding transcription factor activity, enabled by cebp1 [PMID 27268086]
   input: lyz [PMID 27268086]
   occurs in: nucleus
   directly positively regulates (+) step 4 (lyz activity) [PMID 27268086]
4. activity of lyz [PMID 27268086]
   part of: cell maturation (results in maturation of neutrophil) [PMID 27268086]
5. RNA polymerase II cis-regulatory region sequence-specific DNA binding, enabled by cebp1 [PMID 27268086]
   input: lyz [PMID 27268086]
   part of: DNA-binding transcription factor activity [PMID 27268086]
6. RNA polymerase II cis-regulatory region sequence-specific DNA binding, enabled by myb [PMID 27268086]
   input: lyz [PMID 27268086]
   part of: DNA-binding transcription factor activity [PMID 27268086]

Gene products: cebp1, lyz, myb

Model: ZDB-PUB-160610-16 myb, cebp1 and neutrophil maturation